EC 4.4.1.5: lactoylglutathione lyase (BRENDA) (part 6 of 9)
Reaction: (R)-S-lactoylglutathione = glutathione + 2-oxopropanal

Protein in Pseudomonas aeruginosa: studied in [Sukdeo 2004]; gloA (Q9HU72), gloA1 (Q9HY85), gloA2 (Q9I5L8) (PAO1; gloA (Q9HU72): gloA3; gloA1 (Q9HY85): gloA1; gloA2 (Q9I5L8): PAO1; gloA2 (Q9I5L8): gloA2) [Sukdeo 2008]; three isozymes of glyoxalase I [Honek 2014]
Natural substrates and products in Pseudomonas aeruginosa: methylglyoxal + glutathione <=> (R)-S-lactoylglutathione (first step in the glyoxalase system, detoxification of methylglyoxal) [Sukdeo 2008]; the glyoxalase system is an ubiquitous pathway for the detoxification of highly reactive ketoaldehydes [Sukdeo 2008]; glutathione + methylglyoxal -> (R)-S-lactoylglutathione [Honek 2014]
Substrates and products in Pseudomonas aeruginosa: (R)-S-lactoylglutathione -> glutathione + methylglyoxal [Sukdeo 2004]; glutathione + methylglyoxal -> S-lactoylglutathione [Sukdeo 2004]; glutathione + methylglyoxal -> (R)-S-lactoylglutathione (the reverse reaction from the hemithioacetate intermediate proceeds non-enzymatically) [Honek 2014]
Metals and ions in Pseudomonas aeruginosa: Cd2+ (in decreasing order of activation: Ni2+, Co2+, Mn2+, Cd2+) [Sukdeo 2004]; Cd2+ (increased enzyme activity) [Sukdeo 2004]; Co2+ (in decreasing order of activation: Ni2+, Co2+, Mn2+, Cd2+) [Sukdeo 2004]; Co2+ (increased enzyme activity) [Sukdeo 2004]; Mn2+ (in decreasing order of activation: Ni2+, Co2+, Mn2+, Cd2+) [Sukdeo 2004]; Mn2+ (increased enzyme activity) [Sukdeo 2004]; Mg2+, Ca2+, Zn2+ no increase in enzyme activity [Sukdeo 2004]; Ni2+ (in decreasing order of activation: Ni2+, Co2+, Mn2+, Cd2+) [Sukdeo 2004]; Ni2+ (increased enzyme activity) [Sukdeo 2004]; Co2+ (activation of gloA1) [Sukdeo 2008]; Co2+ (activation of gly I) [Sukdeo 2008]; inactive with Zn2+ [Sukdeo 2008]; Ni2+ (activation of gloA1) [Sukdeo 2008]; Ni2+ (activation of gly I) [Sukdeo 2008]; Ni2+ (activation, Km: 0.021 mM, Vmax: 0.497 mmol/min/mg, kcat: 247 1/s, kcat/Km: 12000000 1/M * s) [Sukdeo 2008]; Ni2+ (activation, Km: 0.032 mM, vmax: 0.571 mmol/min/mg, kcat: 271 1/s, kcat/Km: 8500000 1/M * s) [Sukdeo 2008]; Zn2+ (activation of gloA3, metal ion binds tightly to the enzyme so that removal of metall ion requires more forceful conditions) [Sukdeo 2008]; Zn2+ (activation, Zn2+ is tightly bound to GloA3, Km: 0.287 mM, Vmax: 1.176 mmol/min/mg, kcat: 787 1/s, kcat/Km: 2800000 1/M * s) [Sukdeo 2008]; Co2+ (can partially substitute for Ni2+) [Honek 2014]; no activation by Zn2+ of isozymes 1 and 2 [Honek 2014]; Ni2+ (activates isozymes 1 and 2, Ni2+ -activation class) [Honek 2014]; Zn2+ (activates isozyme 3, Zn2+ -activation class) [Honek 2014]
Inhibitors (-) in Pseudomonas aeruginosa: Zn2+ (inactivation of gloA1; inactivation of gly I) [Sukdeo 2008]
KM in Pseudomonas aeruginosa: 0.016 mM for (R)-S-lactoylglutathione (pH 7.0, 0.5 mM CoCl2) [Sukdeo 2004]; 0.016 mM for methylglyoxal (presence of Co2+, pH 7.0) [Sukdeo 2004]; 0.032 mM for (R)-S-lactoylglutathione (pH 7.0, 0.5 mM NiCl2) [Sukdeo 2004]; 0.032 mM for methylglyoxal (presence of Ni2+, pH 7.0) [Sukdeo 2004]; the KM value of Pseudomonas aeruginosa gloaA1 with Ni2+ is 0.032 mM [Sukdeo 2008]; the KM value of Pseudomonas aeruginosa gloaA2 with Ni2+ is 0.021 mM [Sukdeo 2008]; the KM value of Pseudomonas aeruginosa gloaA3 with Zn2+ is 0.287 mM [Sukdeo 2008]
kcat in Pseudomonas aeruginosa: 86 s-1 for methylglyoxal (presence of Co2+, pH 7.0) [Sukdeo 2004]; 271 s-1 for methylglyoxal (presence of Ni2+, pH 7.0) [Sukdeo 2004]; the turnover number of Pseudomonas aeruginosa gloaA1 with Ni2+ is 271 s [Sukdeo 2008]; the turnover number of Pseudomonas aeruginosa gloaA2 with Ni2+ is 247 s [Sukdeo 2008]; the turnover number of Pseudomonas aeruginosa gloaA3 with Zn2+ is 787 s [Sukdeo 2008]
Specific activity in Pseudomonas aeruginosa: 180 µmol/min/mg (presence of Co2+, pH 7.0) [Sukdeo 2004]; 571 µmol/min/mg (micromol/min/mg protein, Vmax (R)-S-lactoylglutathione, pH 7.0, 0.5 mM NiCl2, 180 micromol/min/mg protein Vmax (R)-S-lactoylglutathione, pH 7.0, 0.5 mM CoCl2) [Sukdeo 2004]; 571 µmol/min/mg (presence of Ni2+, pH 7.0) [Sukdeo 2004]
Localisation in Pseudomonas aeruginosa: cytosol [Sukdeo 2008]; mitochondrion [Sukdeo 2008]
Subunits in Pseudomonas aeruginosa: x * 14251, electrospray ionization mass spectrometry, x * 14251, calculated [Sukdeo 2004]
Molecular weight in Pseudomonas aeruginosa: 14250 Da (electrospray ionization mass spectrometry) [Sukdeo 2004]; 14251 Da (x * 14251, electrospray ionization mass spectrometry, x * 14251, calculated) [Sukdeo 2004]; GlxI is longer than the Escherichia coli enzyme but similar to the Homo sapiens enzyme [Sukdeo 2008]; size is similar to the Escherichia coli enzyme and to Pseudomonas aeruginose Glx1 GloA1 [Sukdeo 2008]
Cloning in Pseudomonas aeruginosa: expression in Escherichia coli [Sukdeo 2004]; isolation and overproduction of glxI enzymes from Pseudomonas aeruginosa using Escherichia coli expression systems [Sukdeo 2008]; isolation and overproduction of glxI enzymes from using Escherichia coli expression systems [Sukdeo 2008]
Purification in Pseudomonas aeruginosa: recombinant enzyme [Sukdeo 2004]
Names used in Pseudomonas aeruginosa: GLXI [Sukdeo 2004, Sukdeo 2008, Honek 2014]; GloA1 [Sukdeo 2008]; GloA2 [Sukdeo 2008]; GloA3 [Sukdeo 2008]; glyoxalase I [Sukdeo 2008, Honek 2014]; Glo1 [Honek 2014]; GloA [Honek 2014]; S-D-lactoylglutathione methylglyoxal lyase (isomerizing) [Honek 2014]

Protein in Pseudomonas putida: studied in [Rhee 1986, Kimura 1993, Saint-Jean 1998, Honek 2014]; gloA (Q88GF8) [Sukdeo 2008]; gloA (P16635) [Zhu 2001]
Natural substrates and products in Pseudomonas putida: methylglyoxal + glutathione <=> (R)-S-lactoylglutathione (first step in the glyoxalase system, detoxification of methylglyoxal) [Sukdeo 2008]; the glyoxalase system is an ubiquitous pathway for the detoxification of highly reactive ketoaldehydes [Sukdeo 2008]; glutathione + methylglyoxal -> (R)-S-lactoylglutathione [Honek 2014]
Substrates and products in Pseudomonas putida: glutathione + 4,5-dioxovalerate -> ? [Rhee 1986]; glutathione + methylglyoxal -> S-lactoylglutathione [Rhee 1986, Kimura 1993]; glutathione + phenylglyoxal -> S-mandeloylglutathione [Rhee 1986]; glutathione + methylglyoxal -> (R)-S-lactoylglutathione (the reverse reaction from the hemithioacetate intermediate proceeds non-enzymatically) [Honek 2014]
Metals and ions in Pseudomonas putida: Zn2+ (two zinc ions per dimer. The zinc is required for structure and function. The monomer contains a single zinc ion) [Saint-Jean 1998]; Co2+ (apo form reactivated) [Sukdeo 2008]; Co2+ (reactivation of apo gly I) [Sukdeo 2008]; Mg2+ (apo form reactivated) [Sukdeo 2008]; Mg2+ (reactivation of gly I) [Sukdeo 2008]; Ni2+ (apo form reactivated) [Sukdeo 2008]; Ni2+ (reactivation of apo gly I) [Sukdeo 2008]; Zn2+ (apo form reactivated) [Sukdeo 2008]; Zn2+ (reactivation of gly I) [Sukdeo 2008]; Co2+ (activates) [Honek 2014]; Mg2+ (activates) [Honek 2014]; Mn2+ (activates) [Honek 2014]; broad metal-activation profile of the enzyme, the mechanism probably involves the formation of an enediol(ate) reaction intermediate [Honek 2014]; Ni2+ (activates) [Honek 2014]; Zn2+ (activates, beste metal ion, Zn2+ -activation class) [Honek 2014]
Activators (+) in Pseudomonas putida: treatment of the dimer with glutathione yields an active monomer. The monomer is metastable and slowly reverts to the active dimer in the absence of glutathione [Saint-Jean 1998]; activity of glyoxalase I in transgenic Escherichia coli with Pseudomonas putida glyoxalase I under anaerobic conditions is 12fold higher than that in control cells [Zhu 2001]
Inhibitors (-) in Pseudomonas putida: EDTA (10 mM, no inhibition) [Rhee 1986]; Zn2+ (0.1 mM, 75% inhibition at 0.1 mM, complete inhibition at 1.0 mM) [Rhee 1986]; monomer is metastable and slowly reverts to the active dimer in the absence of glutathione [Saint-Jean 1998]
KM in Pseudomonas putida: 1.2 mM for 4,5-Dioxovalerate [Rhee 1986]; 3.5 mM for methylglyoxal [Rhee 1986]
Specific activity in Pseudomonas putida: 359.7 µmol/min/mg [Rhee 1986]
Localisation in Pseudomonas putida: cytosol [Sukdeo 2008]
Subunits in Pseudomonas putida: monomer (1 * 20000, SDS-PAGE) [Rhee 1986]; dimer (treatment of the dimer with glutathione yields an active monomer. The monomer is metastable and slowly reverts to the active dimer in the absence of glutathione) [Saint-Jean 1998]; monomer (treatment of the dimer with glutathione yields an active monomer. The monomer is metastable and slowly reverts to the active dimer in the absence of glutathione) [Saint-Jean 1998]; dimer [Honek 2014]
Molecular weight in Pseudomonas putida: 20000 Da (1 * 20000, SDS-PAGE) [Rhee 1986]; 21000 Da (gel filtration) [Rhee 1986]
pH optimum in Pseudomonas putida: 8 [Rhee 1986]
pH range in Pseudomonas putida: 5-9 (50% of maximal activity at pH 5.0 and at pH 9.0) [Rhee 1986]
Cloning in Pseudomonas putida: expression in Escherichia coli [Kimura 1993]; expressed in transgenic Escherichia coli [Zhu 2001]
Application in Pseudomonas putida: is able to exist in two alternative domain-swapped forms. Active site and an essential metal binding site are disassembled and reassembled by the process of domain swapping. 3D domain swapping can be regulated by a small organic ligand [Saint-Jean 1998]; compared to control cells, transgenic cells with Pseudomonas putida glyoxalase I display a significant reduction of 35-43% in intracellular methylglyoxal and a significant decrease of 30% in extracellular methylglyoxal. Expression of Pseudomonas putida glyoxalase I in transgenic Escherichia coli markedly improves cell growth and results in a 50% increase in 1,3-propanediol production [Zhu 2001]
Names used in Pseudomonas putida: glyoxalase I [Saint-Jean 1998, Sukdeo 2008, Zhu 2001, Honek 2014]; GLXI [Sukdeo 2008, Honek 2014]; Glo1 [Honek 2014]; GloA [Honek 2014]; S-D-lactoylglutathione methylglyoxal lyase (isomerizing) [Honek 2014]

Protein in Glycine max: studied in [Paulus 1993]; GLXI (Q9ZS21) (soybean) [Skipsey 2000]; soybean [Yadav 2008]
Natural substrates and products in Glycine max: the enzyme is associated with cell proliferation, the activity is modulated during the proliferation cycle with a maximal activity between day 2 and day 4 of culture growth [Paulus 1993]; glutathione-methylglyoxal hemithioacetal -> (R)-S-lactoylglutathione (glutathione-methylglyoxal hemithioacetal is formed non-enzymatically from methylglyoxal and glutathione) [Skipsey 2000]; methylglyoxal + glutathione <=> (R)-S-lactoylglutathione (first step in the glyoxalase system) [Yadav 2008]; the glyoxalase system is an ubiquitous pathway for the detoxification of highly reactive ketoaldehydes [Yadav 2008]
Substrates and products in Glycine max: glutathione + methylglyoxal -> S-lactoylglutathione (the substrat is the hemithioacetal of methylglyoxal and glutathione) [Paulus 1993]; glutathione-methylglyoxal hemithioacetal -> (R)-S-lactoylglutathione [Paulus 1993]; gamma-glutamylcysteine-methylglyoxal hemithioacetal -> ? (gamma-glutamylcysteine-methylglyoxal hemithioacetal is formed non-enzymatically from methylglyoxal and glutathione) [Skipsey 2000]; gamma-glutamylcysteine-phenylglyoxal hemithioacetal -> ? (gamma-glutamylcysteine-phenylglyoxal hemithioacetal is formed non-enzymatically from methylglyoxal and glutathione) [Skipsey 2000]; glutathione-phenylglyoxal hemithioacetal -> ? (glutathione-phenylglyoxal hemithioacetal is formed non-enzymatically from methylglyoxal and glutathione) [Skipsey 2000]; homoglutathione-methylglyoxal hemithioacetal -> (R)-S-lactoylhomoglutathione (homoglutathione-methylglyoxal hemithioacetal is formed non-enzymatically from methylglyoxal and glutathione) [Skipsey 2000]; homoglutathione-phenylglyoxal hemithioacetal -> ? (homoglutathione-phenylglyoxal hemithioacetal is formed non-enzymatically from methylglyoxal and glutathione) [Skipsey 2000]
Cofactors in Glycine max: glutathione [Yadav 2008]
Metals and ions in Glycine max: Zn2+ (4fold higher glyoxalase I activity when glyoxalase is isolated from Zn2+-grown bacteria) [Skipsey 2000]; Ca2+ (activation of gly I) [Yadav 2008]; Zn2+ (binding affinity) [Yadav 2008]
Activators (+) in Glycine max: auxin (enhances activity of both gly I and II in Glycine max) [Yadav 2008]; not only light but a number of other exogenous factors, such as hypoxia, temperature shock, and water stress, transduce their signal through Ca2+ that binds specific target proteins, including kinases, which in turn can activate gly I [Yadav 2008]
KM in Glycine max: 0.46 mM for methylglyoxal/glutathione hemithioacetal [Paulus 1993]; 0.025 mM for glutathione-methylglyoxal (30°C, pH 7.5) [Skipsey 2000]; 0.027 mM for homoglutathione-phenylglyoxal (30°C, pH 7.5) [Skipsey 2000]; 0.049 mM for glutathione-phenylglyoxal (30°C, pH 7.5) [Skipsey 2000]; 0.066 mM for homoglutathione-methylglyoxal (30°C, pH 7.5) [Skipsey 2000]; 0.2 mM for gamma-glutamylcysteine-methylglyoxal hemithioacetal (30°C, pH 7.5) [Skipsey 2000]; 0.24 mM for gamma-glutamylcysteine-phenylglyoxal hemithioacetal (30°C, pH 7.5) [Skipsey 2000]
Localisation in Glycine max: cytosol [Yadav 2008]; membrane (associated) [Yadav 2008]; mitochondrion [Yadav 2008]
Source tissue in Glycine max: gly I is present in all types of cells and tissues [Yadav 2008]; phloem [Yadav 2008]; sieve cell [Yadav 2008]
Subunits in Glycine max: dimer (1 * 26000 + 1 * 29000, SDS-PAGE) [Paulus 1993]; dimer (2 * 24000, SDS-PAGE) [Skipsey 2000]; dimer (2 * 21000, deduced from nucleotide sequence) [Skipsey 2000]; heterodimer (Glycine max gly I enzyme has 2 subunits) [Yadav 2008]
Molecular weight in Glycine max: 26000 Da (1 * 26000 + 1 * 29000, SDS-PAGE) [Paulus 1993]; 29000 Da (1 * 26000 + 1 * 29000, SDS-PAGE) [Paulus 1993]; 60000 Da (gel filtration) [Paulus 1993]; 21000 Da (2 * 21000, deduced from nucleotide sequence) [Skipsey 2000]; 24000 Da (2 * 24000, SDS-PAGE) [Skipsey 2000]; 38000 Da (gel filtration) [Skipsey 2000]; 60000 Da (enzyme has two subunits) [Yadav 2008]
pI in Glycine max: plant gly I ranges from 4.7-5.1 [Yadav 2008]
Cloning in Glycine max: expression of cDNA in Escherichia coli [Skipsey 2000]; Brassica sp. gly I, cloning and overexpression in tobacco, transgenic plants tolerate higher concentrations of NaCl [Yadav 2008]
Purification in Glycine max: recombinant glyoxalase I [Skipsey 2000]
Names used in Glycine max: glyoxalase I [Skipsey 2000, Yadav 2008]; GmGlyox I [Skipsey 2000]; lactoylglutathione methylglyoxal lyase [Yadav 2008]

Protein in Brassica juncea: studied in [Deswal 1998, Deswal 1999, Yadav 2008]; no isoenzymes [Deswal 1991]; GLY I (O04885) (glyoxalase I expression is induced during salt stress) [Veena; Reddy 1999]; GLY I (O04885) [Singla-Pareek 2003, Bhomkar 2018]; gene gly I coding for glyoxalase I transformed into Vigna mungo L. Hepper using Agrobacterium tumefaciens, controlled by a novel constitutive Cestrum yellow leaf curling viral promotor [Bhomkar 2008]
Natural substrates and products in Brassica juncea: glutathione-methylglyoxal hemithioacetal -> (R)-S-lactoylglutathione (glutathione-methylglyoxal hemithioacetal is formed non-enzymatically from methylglyoxal and glutathione) [Deswal 1999, Veena; Reddy 1999, Singla-Pareek 2003]; methylglyoxal + glutathione -> S-((R)-lactoyl)glutathione (glyoxalase I is a member of the metallogltathione transferase superfamily and plays a critical role in detoxification of the cytotoxic methylglyoxal to S-D-lactoylglutathione via 1,2-hydrogen transfer) [Bhomkar 2008]
Substrates and products in Brassica juncea: glutathione + methylglyoxal -> S-lactoylglutathione (the substrat is the hemithioacetal of methylglyoxal and glutathione) [Deswal 1991]; methylglyoxal + glutathione -> S-((R)-lactoyl)glutathione (non-enzymatic formation of hemithioacteal as substrate for gly I. The active site of gly I has binding affinity for zinc ion and hemithioacetal, and his His residue might be important for its catalytic activity) [Yadav 2008]; methylglyoxal + glutathione -> S-((R)-lactoyl)glutathione (non-enzymatic formation of hemithioacetal from methylglyoxal and reduced glutathione; product: enzyme activity is measured spectrophotometrically as a function of thioester formation, S-((R)-lactoyl)glutathione, by measuring the rate of change of absorbance at 240 nm) [Bhomkar 2008]
Metals and ions in Brassica juncea: Ca2+ (activates apoenzyme) [Deswal 1998]; Mg2+ (activates apoenzyme) [Deswal 1998]; Mn2+ (activates apoenzyme) [Deswal 1998]; Zn2+ (activates apoenzyme) [Deswal 1998]; Zn2+ (contains 1.4 gatom of Zn2+ per mol of enzyme) [Deswal 1998]; Mg2+ (potent stimulator, optimal concentration: 16 mM) [Deswal 1991]; Ca2+ (2.6fold increase of activity in the presence of 0.025 mM Ca2+) [Deswal 1999]; Mg2+ (required for maximal activity) [Deswal 1999]; Zn2+ (activates) [Yadav 2008]; methylglyoxal (10 mM, enhanced tolerance to toxic stress in transgenic Vigna mungo) [Bhomkar 2008]; NaCl (the transgenic and the untransformed plants are exposed to 100 mM NaCl. The transgenic plants survived whereas the untransformed control plants fail to survive) [Bhomkar 2008]
Activators (+) in Brassica juncea: Calmodulin (7.9fold increase of activity in the presence of Ca2+ and Mg2+) [Deswal 1999]
Specific activity in Brassica juncea: 188.3 µmol/min/mg [Deswal 1991]; the GLO1 activity of the transformed Vigna mungo plants is higher than in the untransformed control plants [Bhomkar 2008]
Function in Brassica juncea: physiological function overexpression in Vigna mungo driven by a constitutive Cestrum yellow leaf curling viral promoter. Transgenic plants show improved survival under salt stress. The higher level of Glyoxalase I activity in transgenic lines is directly correlated with their ability to withstand salt stress [Bhomkar 2018]
Source tissue in Brassica juncea: seedling [Deswal 1998]; young leaves of the transgenic plant Vigna mungo, transformed with gly1 from Brassica juncae using a transformation system via Agrobacterium tumefaciens, driven by a constitutive Cestrum yellow leaf curling viral promotor [Bhomkar 2008]
Subunits in Brassica juncea: dimer (1 * 27000 + 1 * 29000, SDS-PAGE) [Deswal 1998]; x * 27000, SDS-PAGE [Deswal 1991]; x * 24000, SDS-PAGE [Veena; Reddy 1999]; x * 28000, Western blot analysis [Bhomkar 2008]
Molecular weight in Brassica juncea: 27000 Da (1 * 27000 + 1 * 29000, SDS-PAGE) [Deswal 1998]; 29000 Da (1 * 27000 + 1 * 29000, SDS-PAGE) [Deswal 1998]; 56000 Da (gel filtration) [Deswal 1998]; 27000 Da (x * 27000, SDS-PAGE) [Deswal 1991]; 24000 Da (x * 24000, SDS-PAGE) [Veena; Reddy 1999]; 28000 Da (Western blot analysis) [Bhomkar 2008]
pH optimum in Brassica juncea: 7.8 [Deswal 1991]; 7.5 (assay at) [Bhomkar 2008]
pH range in Brassica juncea: 5.8-8.2 (pH 5.8: about 30% of maximal activity, pH 8.2: about 85% of maximal activity) [Deswal 1991]
Temperature optimum in Brassica juncea: enzyme assay at room temperature [Bhomkar 2008]
Cloning in Brassica juncea: expression of cDNA in Escherichia coli and in tobacco [Veena; Reddy 1999]; expression in Nicotiana tabaccum improves salinity tolerance of tobacco plants [Singla-Pareek 2003]
Names used in Brassica juncea: glyoxalase I [Deswal 1999, Veena; Reddy 1999, Singla-Pareek 2003, Bhomkar 2008]; Gly I [Bhomkar 2008]; GLY1 [Bhomkar 2018]

Protein in Leishmania donovani: Q5XQR1 (recombinant enzyme) [Padmanabhan 2005]; studied in [Sukdeo 2008, Chauhan 2009, Deponte 2014, Honek 2014]
Natural substrates and products in Leishmania donovani: trypanothione + methylglyoxal -> 5,5'-bi((R)-lactoyl)trypanothione [Deponte 2014, Honek 2014]
Substrates and products in Leishmania donovani: trypanothione + methylglyoxal <=> S,S'-bis((R)-lactoyl)trypanothione [Padmanabhan 2005]; methylglyoxal + glutathione -> S-((R)-lactoyl)glutathione (two major intracelluar thiols are used, glutathione and trypanothione) [Sukdeo 2008]; methylglyoxal + trypanothione -> S,S'-bis((R)-lactoyl)trypanothione (two major intracelluar thiols are used, glutathione and trypanothione) [Sukdeo 2008]; methylglyoxal + glutathione -> (R)-S-lactoylglutathione [Chauhan 2009]; trypanothione + methylglyoxal -> 5,5'-bi((R)-lactoyl)trypanothione (high specificity of the kinetoplastid Glo1 isoform for its trypanothione, i.e. N1,N8-bis(glutathionyl)spermidine, substrate as compared with glutathione) [Deponte 2014]; trypanothione + methylglyoxal -> 5,5'-bi((R)-lactoyl)trypanothione (the reverse reaction from the hemithioacetate intermediate proceeds non-enzymatically) [Honek 2014]
Cofactors in Leishmania donovani: glutathione [Chauhan 2009]
Metals and ions in Leishmania donovani: Ni2+ [Padmanabhan 2005]; Ni2+ (activates) [Sukdeo 2008]; Ni2+ (Ni2+-activating class) [Honek 2014]
Inhibitors (-) in Leishmania donovani: flavone (IC50 wild type 56 microM, IC50 enzyme overexpressor 69 microM) [Padmanabhan 2005]; Lapachol (IC50 wild type 93 microM, IC50 enzyme overexpressor 96 microM) [Padmanabhan 2005]; purpurogallin (IC50 wild type 70 microM, IC50 enzyme overexpressor 132 microM) [Padmanabhan 2005]; quercetin (IC50 wild type 26 microM, IC50 enzyme overexpressor 27 microM) [Padmanabhan 2005]
IC50 in Leishmania donovani: 0.026-0.027 mM for quercetin (IC50 wild type 26 microM, IC50 enzyme overexpressor 27 microM) [Padmanabhan 2005]; 0.056 mM for flavone (IC50 wild type 56 microM) [Padmanabhan 2005]; 0.069 mM for flavone (IC50 enzyme overexpressor 69 microM) [Padmanabhan 2005]; 0.07 mM for purpurogallin (IC50 wild type 70 microM) [Padmanabhan 2005]; 0.093 mM for Lapachol (IC50 wild type 93 microM) [Padmanabhan 2005]; 0.096 mM for Lapachol (IC50 enzyme overexpressor 96 microM) [Padmanabhan 2005]; 0.132 mM for purpurogallin (IC50 enzyme overexpressor 132 microM) [Padmanabhan 2005]
KM in Leishmania donovani: 0.0284 mM for reduced trypanothione (recombinant enzyme, pH 7.2, room temperature) [Padmanabhan 2005]
Specific activity in Leishmania donovani: 0.34 µmol/min/mg (micromol/min/mg protein, native enzyme from crude lysate, pH 7.2, room temperature) [Padmanabhan 2005]; 3400 µmol/min/mg (micromol/min/mg protein, recombinant enzyme, pH 7.2, room temperature) [Padmanabhan 2005]
Function in Leishmania donovani: malfunction (GLO I heterozygous mutants exhibit reduced methylglyoxal detoxification) [Chauhan 2009]; evolution (evolutionary early prokaryotic gene transfer. The enzyme of kinetoplastid parasites has highly altered substrate-binding site due to the usage of trypanothione instead of glutathione. Trypanothione is entropically favoured in comparison with the formation of glutathione disulfide. In addition, trypanothione is more reactive because of a significantly lower thiol pKa value of 7.4, has an overall positive instead of negative charge and is much bulkier than GSH. Because of the spermidine moiety, the substrate-binding sites are partially neutral or negatively (instead of positively) charged, and the binding sites of kinetoplastid glyoxalases are much wider to accommodate the additional spermidine and second glutathione moiety) [Deponte 2014]; metabolism (the enzyme acts in a glyoxalase detoxification system with glyoxalase 2 and trypanothione) [Deponte 2014]; physiological function (the enzyme is essential and contributes to the detoxification of (exogenous) methylglyoxal) [Deponte 2014]
Localisation in Leishmania donovani: kinetoplast [Chauhan 2009]; the enzyme does not localize to glycosomes and has no peroxisome-targeting signal [Deponte 2014]
Source tissue in Leishmania donovani: promastigote [Chauhan 2009]
Subunits in Leishmania donovani: dimer (2 * 23440, SDS-PAGE) [Padmanabhan 2005]
Molecular weight in Leishmania donovani: 23440 Da (2 * 23440, SDS-PAGE) [Padmanabhan 2005]; 46000 Da (SDS-PAGE, enzyme cross-linked with glutaraldehyde) [Padmanabhan 2005]; 16000 Da (native enzyme, SDS-PAGE) [Chauhan 2009]
Cloning in Leishmania donovani: expression in Escherichia coli and Leishmania donovani [Padmanabhan 2005]
Application in Leishmania donovani: drug development (difference of the substrate specificity of the human and the Leishmania enzyme could be used for designing selective inhibitors against the parasite) [Padmanabhan 2005]
Names used in Leishmania donovani: GloI [Padmanabhan 2005, Chauhan 2009]; GLXI [Sukdeo 2008, Honek 2014]; glyoxalase I [Chauhan 2009, Deponte 2014, Honek 2014]; Glo1 [Deponte 2014, Honek 2014]; GloA [Honek 2014]; S-D-lactoylglutathione methylglyoxal lyase (isomerizing) [Honek 2014]

Protein in Yersinia pestis: studied in [Sukdeo 2004, Sukdeo 2008, Honek 2014]
Natural substrates and products in Yersinia pestis: methylglyoxal + glutathione <=> (R)-S-lactoylglutathione (first step in the glyoxalase system, detoxification of methylglyoxal) [Sukdeo 2008]; the glyoxalase system is an ubiquitous pathway for the detoxification of highly reactive ketoaldehydes [Sukdeo 2008]; glutathione + methylglyoxal -> (R)-S-lactoylglutathione [Honek 2014]
Substrates and products in Yersinia pestis: (R)-S-lactoylglutathione -> glutathione + methylglyoxal [Sukdeo 2004]; glutathione + methylglyoxal -> S-lactoylglutathione [Sukdeo 2004]; glutathione + methylglyoxal -> (R)-S-lactoylglutathione (the reverse reaction from the hemithioacetate intermediate proceeds non-enzymatically) [Honek 2014]
Metals and ions in Yersinia pestis: Cd2+ (in decreasing order of activation: Ni2+, Co2+, Mn2+, Cd2+) [Sukdeo 2004]; Cd2+ (increased enzyme activity) [Sukdeo 2004]; Co2+ (in decreasing order of activation: Ni2+, Co2+, Mn2+, Cd2+) [Sukdeo 2004]; Co2+ (increased enzyme activity) [Sukdeo 2004]; Mn2+ (in decreasing order of activation: Ni2+, Co2+, Mn2+, Cd2+) [Sukdeo 2004]; Mn2+ (increased enzyme activity) [Sukdeo 2004]; Mg2+, Ca2+, Zn2+ no increase in enzyme activity [Sukdeo 2004]; Ni2+ (in decreasing order of activation: Ni2+, Co2+, Mn2+, Cd2+) [Sukdeo 2004]; Ni2+ (increased enzyme activity) [Sukdeo 2004]; Co2+ (activated by Ni2+ and Co2+) [Sukdeo 2008]; Co2+ (activation of gly I) [Sukdeo 2008]; not activated by Zn2+ [Sukdeo 2008]; Ni2+ (activated by Ni2+ and Co2+) [Sukdeo 2008]; Ni2+ (activation of gly I) [Sukdeo 2008]; Zn2+ (Zn2+ -activation class) [Honek 2014]
Inhibitors (-) in Yersinia pestis: Zn2+ (inactivation of gly I) [Sukdeo 2008]
KM in Yersinia pestis: 0.029 mM for (R)-S-lactoylglutathione (pH 7.0, 0.5 mM CoCl2) [Sukdeo 2004]; 0.029 mM for methylglyoxal (presence of Co2+, pH 7.0) [Sukdeo 2004]; 0.056 mM for (R)-S-lactoylglutathione (pH 7.0, 0.5 mM NiCl2) [Sukdeo 2004]; 0.056 mM for methylglyoxal (presence of Ni2+, pH 7.0) [Sukdeo 2004]
kcat in Yersinia pestis: 69 s-1 for methylglyoxal (presence of Co2+, pH 7.0) [Sukdeo 2004]; 306 s-1 for methylglyoxal (presence of Ni2+, pH 7.0) [Sukdeo 2004]
Specific activity in Yersinia pestis: 140 µmol/min/mg (presence of Co2+, pH 7.0) [Sukdeo 2004]; 618 µmol/min/mg (micromol/min/mg protein, Vmax (R)-S-lactoylglutathione, pH 7.0, 0.5 mM NiCl2, 140 micromol/min/mg protein Vmax (R)-S-lactoylglutathione, pH 7.0, 0.5 mM CoCl2) [Sukdeo 2004]; 618 µmol/min/mg (presence of Ni2+, pH 7.0) [Sukdeo 2004]
Localisation in Yersinia pestis: cytosol [Sukdeo 2008]
Subunits in Yersinia pestis: x * 14833, electrospray ionization mass spectrometry, x * 14834, calculated [Sukdeo 2004]; dimer (2 * 148333, electrospray ionization mass spectrometry) [Sukdeo 2004]
Molecular weight in Yersinia pestis: 14833 Da (x * 14833, electrospray ionization mass spectrometry, x * 14834, calculated) [Sukdeo 2004]; 14834 Da (x * 14833, electrospray ionization mass spectrometry, x * 14834, calculated) [Sukdeo 2004]; 29670 Da (electrospray ionization mass spectrometry) [Sukdeo 2004]; 148333 Da (2 * 148333, electrospray ionization mass spectrometry) [Sukdeo 2004]
Cloning in Yersinia pestis: expression in Escherichia coli [Sukdeo 2004]
Purification in Yersinia pestis: recombinant enzyme [Sukdeo 2004]
Names used in Yersinia pestis: GLXI [Sukdeo 2004, Sukdeo 2008, Honek 2014]; glyoxalase I [Sukdeo 2008, Honek 2014]; Glo1 [Honek 2014]; GloA [Honek 2014]; S-D-lactoylglutathione methylglyoxal lyase (isomerizing) [Honek 2014]

References:
[Rhee 1986] Rhee, H.; Murata, K.; Kimura, A. Purification and characterization of glyoxalase I from Pseudomonas putida (1986), Biochem. Biophys. Res. Commun., 141, 993-999.
[Deswal 1998] Deswal, R.; Sopory, S.K. Biochemical and immunochemical characterization of Brassica juncea glyoxalase I (1998), Phytochemistry, 49, 2245-2253.
[Deswal 1991] Deswal, R.; Sopory, S.K. Purification and partial characterization of glyoxalase I from a higher plant Brassica juncea (1991), FEBS Lett., 282, 277-280.
[Kimura 1993] Kimura, A.; Inoue, Y. Glyoxalase I in micro-organisms: molecular characteristics, genetics and biochemical regulation (1993), Biochem. Soc. Trans., 21, 518-522.
[Paulus 1993] Paulus, C.; Köllner, B.; Jacobsen, H.J. Physiological and biochemical characterization of glyoxalase I, a general marker for cell proliferation, from a soybean cell suspension (1993), Planta, 189, 561-566.
[Skipsey 2000] Skipsey, M.; Andrews, C.J.; Townson, J.K.; Jepson, I.; Edwards, R. Cloning and characterization of glyoxalase I from soybean (2000), Arch. Biochem. Biophys., 374, 261-268.
[Deswal 1999] Deswal, R.; Sopory, S.K. Glyoxalase I from Brassica juncea is a calmodulin stimulated protein (1999), Biochim. Biophys. Acta, 1450, 460-467.
[Veena; Reddy 1999] Veena; Reddy, V.S.; Sopory, S.K. Glyoxalase I from Brassica juncea: molecular cloning, regulation and its over-expression confer tolerance in transgenic tobacco under stress (1999), Plant J., 17, 385-395.
[Singla-Pareek 2003] Singla-Pareek, S.L.; Reddy, M.K.; Sopory, S.K. Genetic engineering of the glyoxalase pathway in tobacco leads to enhanced salinity tolerance (2003), Proc. Natl. Acad. Sci. USA, 100, 14672-14677.
[Padmanabhan 2005] Padmanabhan, P.K.; Mukherjee, A.; Singh, S.; Chattopadhyaya, S.; Gowri, V.S.; Myler, P.J.; Srinivasan, N.; Madhubala, R. Glyoxalase I from Leishmania donovani: a potential target for anti-parasite drug (2005), Biochem. Biophys. Res. Commun., 337, 1237-1248.
[Sukdeo 2004] Sukdeo, N.; Clugston, S.L.; Daub, E.; Honek, J.F. Distinct classes of glyoxalase I: metal specificity of the Yersinia pestis, Pseudomonas aeruginosa and Neisseria meningitidis enzymes (2004), Biochem. J., 384, 111-117.
[Saint-Jean 1998] Saint-Jean, A.P.; Phillips, K.R.; Creighton, D.J.; Stone, M.J. Active monomeric and dimeric forms of Pseudomonas putida glyoxalase I: evidence for 3D domain swapping. (1998), Biochemistry, 37, 10345-10353.
[Sukdeo 2008] Sukdeo, N.; Honek, J.F. Microbial glyoxalase enzymes: metalloenzymes controlling cellular levels of methylglyoxal (2008), Drug Metabol. Drug Interact., 23, 29-50.
[Yadav 2008] Yadav, S.K.; Singla-Pareek, S.L.; Sopory, S.K. An overview on the role of methylglyoxal and glyoxalases in plants (2008), Drug Metabol. Drug Interact., 23, 51-68.
[Zhu 2001] Zhu, M.M.; Skraly, F.A.; Cameron, D.C. Accumulation of methylglyoxal in anaerobically grown Escherichia coli and its detoxification by expression of the Pseudomonas putida glyoxalase I gene. (2001), Metab. Eng., 3, 218-225.
[Bhomkar 2008] Bhomkar, P.; Upadhyay, C.P.; Saxena, M.; Muthusamy, A.; Shiva Prakash, N.; Pooggin, M.; Hohn, T.; Sarin, N.B. Salt stress alleviation in transgenic Vigna mungo L. Hepper (blackgram) by overexpression of the glyoxalase I gene using a novel Cestrum yellow leaf curling virus (CmYLCV) promoter (2008), Mol. Breed., 22, 169-181.
[Chauhan 2009] Chauhan, S.C.; Madhubala, R. Glyoxalase I gene deletion mutants of Leishmania donovani exhibit reduced methylglyoxal detoxification (2009), PLoS ONE, 4, e6805.
[Deponte 2014] Deponte, M. Glyoxalase diversity in parasitic protists (2014), Biochem. Soc. Trans., 42, 473-478.
[Honek 2014] Honek, J.F. Bacterial glyoxalase I enzymes: structural and biochemical investigations (2014), Biochem. Soc. Trans., 42, 479-484.
[Bhomkar 2018] Bhomkar, P.; Upadhyay, C.P.; Saxena, M.; Muthusamy, A.; Shiva Prakash, N.; Pooggin, M.; Hohn, T.; Sarin, N.B. Salt stress alleviation in transgenic Vigna mungo L. Hepper (blackgram) by overexpression of the glyoxalase I gene using a novel Cestrum yellow leaf curling virus (CmYLCV) promoter (2018), Mol. Breed., 22, 169-181 .